# (+)-copalyl-diphosphate diphosphate-lyase (phyllocladan-16alpha-ol-forming)
KEGG reaction R09686

Equation
Copalyl diphosphate + H2O <=> Phyllocladan-16alpha-ol + Diphosphate

Compounds
  H2O (C00001, H2O)
  Diphosphate (C00013, H4P2O7)
  Copalyl diphosphate (C11901, C20H36O7P2)
  Phyllocladan-16alpha-ol (C19817, C20H34O)

Substrate-product pairs
  Copalyl diphosphate / Phyllocladan-16alpha-ol (RC02602)

Pathways
  Diterpenoid biosynthesis (map00904)
  Biosynthesis of secondary metabolites (map01110)

Enzymes
  phyllocladan-16alpha-ol synthase (EC 4.2.3.45)

Orthologs
  phyllocladan-16alpha-ol/copalyl diphosphate synthase (DC1, K20514)

Cross-references
  RHEA: 26433
